# Status epilepticus

Organism: Rattus norvegicus
Source: PhosphoSitePlus disease-associated sites

Proteins with increased modification (1):
- Eif4b (eukaryotic translation initiation factor 4B): S504-p increased (animal model of epilepsy); PMID 28874824
